Cell injury to wound closure, including P2Y activation, intracellular Ca2+ release and EGFR signaling
Wound-induced ATP release and EGF receptor activation in epithelial cells. Jia Yin, et al. J Cell Sci. ;120(Pt 5):815-825. PMC1853294, F10

Proposed extracellular ATP involvement in corneal epithelial wound healing that summarizes the pathway from ATP release caused by cell injury to wound closure, including P2Y activation, intracellular Ca2+ release and EGFR signaling. Wounding results in the release of ATP from damaged cells, and the released ATP –through its P2 receptors – triggers intracellular Ca2+ waves leading to activation of ADAM protein(s) in a neighboring cell that is not injured (△). ADAM protein(s) cleaves pro-HB-EGF at the cell surface and HB-EGF in an autocrine and/or paracrine fashion binds EGFR, which transduces the signals into the intracellular signaling network. After EGFR activation, HCE cell migration, proliferation and wound healing are induced via PI3K, ERK and other intracellular signaling pathways.

Automatic matches of the figure's words to Homo sapiens gene names (unchecked): SRC, EGFR, ERBB2
